Inositol Phosphates
Gallus gallus, Comparative Toxicogenomics Database, MeSH D007295

Interactions in context:
- [Calcium results in increased activity of PLCG2 protein mutant form] which results in increased chemical synthesis of Inositol Phosphates (PMID 25903139)
- [Calcium results in increased activity of PLCG2 protein] which results in increased chemical synthesis of Inositol Phosphates (PMID 25903139)
